# C1b-C2b:*-*:C8y+N1b-C8y+N2b; N1b-N2b:*-*:C1b+C1b-C1b+C2b
KEGG reaction class RC03488 (atom-type changes at the reaction centre, the different atoms and the matched atoms)

## Substrate-product pairs
- Norbelladine / Norcraugsodine

## Reactions
- Norcraugsodine + NADPH + H+ <=> Norbelladine + NADP+ (R11751)

## Pathways
- Isoquinoline alkaloid biosynthesis (rn00950)
- Biosynthesis of secondary metabolites (rn01110)

## Orthologs
- noroxomaritidine/norcraugsodine reductase [EC:1.3.1.- 1.4.1.-] (K22090)
